Sco-GEM: guadinomine B biosynthesis
Organism: Streptomyces coelicolor A3(2)
1 reaction and 1 gene.
The model file names no subsystems; reactions are grouped by the subsystem or pathway that their identifiers have in BiGG, VMH, KEGG or MetaCyc, so a group may be only a fragment of its pathway.

reaction | equation | compartment | EC | gene rule | PMID
guadinomine carbamoyltransferase | (2S,3S,7R)-2-amino-3-amino-7-hydroxy-8-(2-iminoimidazolidin-4-yl)octanoate + Carbamoyl phosphate => (2S,3S,7R)-2,3-diamino-8-(1-carbamoyl-2-iminoimidazolidin-4-yl)-7-hydroxyoctanoate + Phosphate | cytoplasm | - | G_SCO6180 | -